Regulon: SO3494 regulon
Organism: Shewanella baltica OS155
Source: RegPrecise 3
Regulator type: Transcription factor
Regulation mode: repressor
Size: 3 genes in 2 operons
Method: comparative genomics reconstruction; positions are relative to the first gene's start codon
Biological process: Multidrug resistance
Regulator family: TetR
Regulator locus tag: Sbal_3183
Regulog: SO3494 - Shewanellaceae

Regulated operons:
Operon SO3494
  Site: TATGTACCGATTGGTATTAA at -502 (score 6.2)
  SO3494 (Sbal_3183): Transcriptional regulator, TetR family
Operon mexE-mexF
  Sites: TTAATACCAATCGGTACATA at -145 (score 6.2); TTTTTACCAGTCGGTATTTA at -72 (score 6)
  mexE (Sbal_3182): RND multidrug efflux membrane fusion protein MexE
  mexF (Sbal_3181): Acriflavin resistance protein
